# D-tagatose-1,6-bisphosphate aldolase subunit GatY (gene GATY, UniProt Q5PL86, HMDBP13218); also called TBPA, TagBP aldolase, D-tagatose-bisphosphate aldolase class II, Tagatose-bisphosphate aldolase

Organism: Salmonella enterica subsp. enterica serovar Paratyphi A str. ATCC 9150
EC: 4.1.2.40
Specific function: Catalytic subunit of the tagatose-1,6-bisphosphate aldolase GatYZ, which catalyzes the reversible aldol condensation of dihydroxyacetone phosphate (DHAP or glycerone-phosphate) with glyceraldehyde 3-phosphate (G3P) to produce tagatose 1,6-bisphosphate (TBP). Requires GatZ subunit for full activity and stability. Is involved in the catabolism of galactitol.
Domains: F_bP_aldolase (PF01116)

## Pathways
D-tagatose 6-phosphate degradation; Galactose metabolism (map00052)

## Gene Ontology
Biological process: D-tagatose 6-phosphate catabolic process; galactitol catabolic process
Molecular function: zinc ion binding; tagatose-bisphosphate aldolase activity

## References
PMID 15531882